Particulate Matter (part 1 of 42)
Mus musculus, Comparative Toxicogenomics Database, MeSH D052638

Particulate Matter results in increased expression of mRNA:
- A3galt2, Aass, Abcb1a, Abcd2, Abhd14b, Ablim3, Acmsd, Acot13, Acta2, Adamtsl5, Adcyap1r1, Adgra2, Afm, Agpat4, Agt, Agxt, Ahcy, Akr1c19, Alb, Aldoa, Aldob, Angpt2, Angptl3, Ankrd55, Aph1c, Apoa1, Apoa5, Apoc1, Apoc2, Apool, App, Aqp4, Arhgap31, Arhgef17, Armc1, Art4, Asl, Ass1, Atad3a, Atp1b1, Atp4a, Atp5f1d, Atp5f1e, Atp5mc1, Atp5mc2, Atp5mc3, Atp5me, Atp5pd, mt-Atp6, Atp6v1e1, B3galt4, Baiap2l1, Bche, Bco1, Bdh2, Bend5, Bfsp1, Bmper, Bmpr2, Bnip3, Brsk1, Btf3, Cacnb3, Camk2b, Camk2d, Camk2n1, Caprin1, Card19, Castor1, Cavin1, Cavin2, Cbr1, Cbx6, Ccbe1, Ccdc174, Ccdc92, Ccl8, Ccl9, Ccnb2, Cct4, Cd200r4, Cd34, Cd3g, Cd48, Cd8a, Cd8b1, Cd93, Cdc42ep4, Cdc5l, Cdca7, Cdip1, Cdyl, Ceacam16, Cep95, Cert1, Ces1b, Ces1c, Chaf1b, Chchd2-ps, Chchd4, Chkb, Ciart, Clic5, Clk1, Cnn2, Col1a2, Col20a1, Col22a1, Col4a5, Col5a2, Colec11, Cops2, mt-Co2, mt-Co3, Cox6c, Cox7a1, Cox7b, Cox7c, Cpm, Crip2, Ccn2, Cux2, Cxcl9, Cyp2a4, Cyp2b10, Cyp2c68, Cyp39a1, Cyp3a11, Cyp4a10, Cyp4a14, Cyp4a31, Cys1, Dcaf13, Dcbld1, Dctd, Dctpp1, Ddt, Ddx27, Defb1, Des, Dhcr24, Disp2, Dlgap1, Dll4, Dmac2, Dnajc2, Dnase2b, Dnd1, Dnm3os, Dntt (PMID 36857595)
- Dqx1, Dsg1c, Dtwd2, Dynlt3, Ebf3, Echdc3, Efhd2, Egfl8, Egr2, Eif1, Eif3m, Elavl1, Emc8, Endog, Epha2, Epop, Eps15l1, Eps8l1, Erf, Esam, Esm1, Etnppl, Fads1, Fam107a, Ciao2a, Fbl, Fbln7, Fbxo31, Fchsd2, Fgf12, Fgf21, Fh1, Fkbp5, Flt1, Fmc1, Fmo1, Fmo2, Fmo3, Fmo5, Foxa3, Frmd5, Fsd2, Fst, Fth1, Fuom, Fxyd1, Fxyd7, Gabrd, Gadd45b, Gar1, Gas2, Gata6, Gchfr, Gfpt2, Ggt5, Ggta1, Gimap7, Gipc3, Gkap1, Glmn, Glra3, Glrx, Glrx3, Gls2, Glud-ps, Gnmt, Gpatch4, Gpc6, Gpm6a, Gpr35, Gps2, Grid1, Gsta2, Gsta4, Gstm3, Gstm7, Gsto1, Gstp3, Gstt2, Gtf2a1, Gtf3a, Gt(ROSA)26Sor, Gys2, H2az1, H2-K2, Hamp2, Hapln1, Hhipl2, Hint1, Hpd, Hpdl, Hsd17b13, Hsd17b6, Hspa9, Hspb8, Iah1, Id4, Igfbp2, Igfbp3, Igkv16-104, Il34, Il7r, Hacl2, Impa2, Ing3, Inpp4a, Ints6l, Irf2bp2, Itga5, Itm2a, Ivns1abp, Jag2, Jazf1, Jchain, Josd2, Jph1, Kctd2, Kdsr, Kiz, Klf11, Klf6, Klk8, Kng2, Knl1, Krt23, Krt7, Lamtor4, Ldb1, Lepr, Lgals4, Lhpp, Lmod1, Lmod2, Lncbate1, Loxl3, Lrrc15, Lrtm2, Lsm4, Lurap1l, Lxn, Lyve1, Lztr1, Lzts2, Macir, Maff, Maob, Mapk14, Mapk8ip1, Mapre2, Mat1a (PMID 36857595)
- Matn2, Maz, Mbd6, Mbl2, Mcam, Mcl1, Mctp1, Med1, Mfsd2a, Mgst3, Mir1192, Mir122, Mir142hg, Mir7666, Mir802, Mknk2, Mmrn2, Mpc1, Mpig6b, Mrgprf, Mrpl50, Mrps12, Mrps31, Mrps35, Ms4a4b, Ms4a4d, Msc, Mthfd1l, Mtmr7, Mxi1, Myh11, Myl12b, Myl9, Myo1e, N4bp2l1, Naa20, Nacad, Nadk, Nampt, Naxd, Nbeal2, Ncam2, Nck2, Ncoa5, mt-Nd3, Ndrg1, Ndufa5, Ndufb10, Ndufb11, Nebl, Nelfe, Nes, Ngf, Nip7, Nipal1, Nkain2, Noct, Notch4, Nova2, Nqo2, Nr1i2, Nrarp, Nrbp2, Nsmce4a, Nt5dc3, Nthl1, Ntm, Nudt19, Nudt4, Nup188, Nup62cl, Nyx, Oser1, Osmr, P3h3, Paics, Paip1, Pard6g, Parm1, Pcbp2, Pcbp4, Pcdh20, Pcdhgc3, Pck2, Pcyox1l, Pde3a, Pdgfb, Pdgfrl, Pfkp, Phb2, Phc1, Phf1, Phf11d, Phf23, Phf7, Pih1d1, Pir, Pkd2l2, Pla2g12a, Plcl1, Plekhf1, Plin5, Pole4, Polr1d, Polr3d, Pop1, Por, Postn, Ppif, Ppm1d, Ppp1r42, Pptc7, Pqbp1, Prdx4, Prelid2, Prkab2, Psmd9, Psrc1, Ptpn13, Ptrhd1, Pycr2, Rac3, Rarres2, Rasgef1b, Rbm4b, Rc3h2, Rcan1, Rdh16f2, Rdm1, Retreg1, Rfx2, Rgcc, Rgs4, Rgs7, Rhbdd2, Rhobtb2, Ric3, Rida, Rilp, Riox1, Rnf139, Rnf145, Rnf166, Rnf217, Rnpepl1, Ropn1l, Rpl10a, Rpl10a-ps1, Rpl10-ps3, Rpl19-ps9 (PMID 36857595)
- Rpl22, Rpl34, Rpl36, Rpl38, Rpl3-ps1, Rplp2, Rps16-ps2, Rps25, Rps27a, Rps27rt, Rps28, Rps29, Rps3, Rps5, Rps6-ps3, Rragc, Rrm2, Rrp7a, Rsrp1, Rtn1, Rxrb, Samd1, Samd14, Sart1, Scarf1, Scarf2, Scarna2, Scml4, Scn2a, Sdc4, Sdhd, Sds, Sdsl, Selenbp1, Sema3g, Septin8, Serbp1, Serpina6, Serpinb8, Serpinc1, Serpini1, Setbp1, Setd4, Sf3a3, Sf3b5, Sgk1, Sh2d1a, Sh2d3c, Sh3bp5l, Six5, Ska2, Slc13a2, Slc15a4, Slc16a7, Slc25a29, Slc25a30, Slc25a32, Slc25a34, Slc37a4, Slc4a9, Slco1a4, Smarcd2, Smim13, Snai3, Snap29, Snhg20, Snord98, Snrpb, Snrpd1, Socs5, Sorbs3, Sox17, Sp100, Sparc, Spata2l, Spats1, Spef1, Spink5, Sppl2b, Sptssa, Sqor, Srsf3, Ssbp2, St3gal5, Steap2, Ston1, Stxbp5l, Sufu, Sult1a1, Sult1d1, Sult1e1, Surf2, Syce2, Syn3, Taf1c, Tagln, Tagln2, Tango2, Tbx20, Tcf24, Tdo2, Tesk2, Tet2, Tff3, Tgtp2, Thap2, Them5, Thoc7, Tlr8, Tm4sf4, Tm6sf2, Tmem100, Tmem106b, Tmem11, Tmem165, Tmem25, Tmem256, Tmem47, Tmem70, Tmprss4, Tmub1, Tnfaip3, Tnfsf15, Tnnt1, Tob2, Tomm22, Tomm5, Tor1b, Tpm4, Tra2b, Trabd2b, Trbc2, Trim80, Ro60, Trpv4, Tspan8, Tssk1, Tstd1, Ttc1, Ift56, Ttc36, Ttr, Tuba1a, Twnk, Uba52-ps1, Ubac1, Ube2b, Ube2w, Ubl4a, Uck2 (PMID 36857595)
- Ugcg, Uhrf2, Uox, Upb1, Upp2, Uqcrc1, Uqcrfs1, Usp2, Vbp1, Vcan, Vcf2, Vdac1, Vdac2, Vegfd, Vil1, Vim, Vldlr, Skic8, Wdr82, Wfdc1, Wfdc12, Wfdc15b, Xkr6, Xlr3b, Ybx3, Zbtb48, Zbtb8b, Zc3h8, Zfp109, Zfp189, Zfp213, Zfp276, Zfp420, Zfp473, Zfp558, Zfp579, Zfp622, Zfp638, Zfp65, Zfp653, Zfp715, Zfp750, Zfp773, Zfp882, Zfp94, Zfp948, Zfp953 (PMID 36857595)
- Abcg2, Abhd12, Abhd17a, Abhd17c, Abhd2, Abhd4, Abhd5, Acaa1b, Acap1, Acbd5, Acot1, Acot2, Acsl1, Actn1, Adamts2, Adcy3, Adgrl2, Adgrl3, Ado, Adprs, Ahnak2, Aifm2, Akap5, Aldh1b1, Aldoc, Alox5, Ankrd13b, Anln, Anpep, Ap2s1, Ap5s1, Aph1a, Arfgap3, Arhgap19, Arl11, Arl2bp, Armc5, Asf1b, Asns, Atp13a2, Atp6v0d2, Atp6v1b2, Atp6v1g1, Aurkaip1, Awat1, B3gnt3, B3gnt7, B4galt1, Bcam, Bckdk, Bcl2l1, Bcl9l, Bhlhb9, Bhlhe41, Bicd1, Bloc1s3, Bltp3a, Bmi1, C1qbp, C4b, Cant1, Ca4, Ca5b, Casp6, Casz1, Cbr3, Ccdc91, Ccl6, Ccna2, Ccnd2, Ccny, Cd164, Cd209b, Cd276, Cd300lf, Cd63, Cdc42ep3, Cdh1, Cdkn2b, Cebpb, Celf4, Cep170b, Cep76, Ch25h, Chpf, Chpf2, Chpt1, Ciao2a, Cib2, Cirbp, Cldn1, Clec9a, Cln6, Cmbl, Coa5, Col4a1, Col4a2, Colec12, Colgalt1, Coro2a, Coro2b, Cox10, Cpeb1, Cpt1a, Cpt2, Crat, Creg1, Crem, Crlf2, Cry2, Cryl1, Csf2ra, Ct55, Ctsk, Ctsz, Cttnbp2nl, Cxcr1, Cyb561, Cyb5r3, Cytip, Dab2, Dap, Dars2, Dcaf15, Dcun1d3, Ddx42, Dele1, Dhcr7, Dnaja4, Dpagt1, Dpp7, Dtna, Dusp6, Ear1, Ebpl, Ecd, Ecm1, Eepd1, Ehhadh, Eid2, Eif2b2, Emc2, Enpp1, Enpp5, Epas1, Epor, Erc2, Ergic1, Ermp1, Esrrg (PMID 32873817)
- Etfb, Exosc4, Fabp1, Fabp4, Fadd, Fam135a, Timcc, Fam171a1, Fam20b, Fam20c, Fam78b, Farsb, Fcgr4, Fcgrt, Fen1, Fgf1, Flot2, Folr2, Fos, Foxm1, Foxp4, Frk, Fscn1, Fstl1, Ftl1-ps1, Fzd7, Fzd8, Galnt3, Gca, Gdpd1, Gipc1, Git1, Glns-ps1, Gltp, Gna12, Gng12, Gngt2, Gns, Got1, Gpcpd1, Gpnmb, Gpr157, Gpr55, Gpt2, Gramd1b, Grn, Gys1, H1f5, H2ac10, H2ac11, H2ac15, H2ac4, H2ac6, H2ac8, H2bc15, H2bc3, H2bc6, H2bc7, H2-DMb1, H2-M2, H2-Oa, H3c1, H3c11, H3c3, H3c4, H4c1, H4c12, H4c6, H6pd, Hadh, Haus4, Hbb-bs, Hdac6, Hepacam2, Hes6, Hic2, Hipk2, Hlx, Hmcn1, Hmga1, Hmga1b, Hook1, Hpcal1, Hr, Hsdl2, Hvcn1, Id1, Ift27, Igf2bp2, Igflr1, Igkc, Igkv3-2, Igkv3-4, Inf2, Ints5, Irgc, Iscu, Jagn1, Jdp2, Kcnh4, Kcnk5, Kctd12b, Kif22, Kif23, Kif3a, Kifc1, Klhl5, Klrb1b, Klrg2, Krt79, Lamc1, Lasp1, Leprot, Lgals3bp, Lipa, Liph, Lmf2, Lpin1, Lpl, Lratd2, Lrrc40, Lrrc59, Lrrc8b, Ly75, Maco1, Mad2l1bp, Magee1, Mamdc2, Man2b2, Marco, Mark2, Mark4, Mbnl3, Mcm2, Mcm3, Mcm4, Mcm6, Mctp2, Mdp1, Med22, Megf9, Meis1, Mfge8, Slc75a1, Slc61a1, Mgat1, Mical1, Mief2, Mif, Mitf (PMID 32873817)
- Mki67, Mpc2, Mpdu1, Mpp7, Mr1, Mreg, Mrgpre, Mrpl36, Mrpl41, Mrps34, Ms4a8a, Myrf, Naa40, Nagk, Naglu, Nagpa, Ncaph, Ncdn, Nceh1, Ncln, Ncoa4, Ndufa1, Nek6, Net1, Nfkbil1, Nhlrc3, Nhsl3, Nptxr, Nr1d1, Nr1d2, Nt5e, Nuak2, Nubp2, Nucks1, Nus1, Nxt2, Oaf, Optn, P2ry10b, Parp10, Parvg, Pbx1, Pccb, Pctp, Pcyox1, Pde10a, Pdk1, Pdk4, Per1, Pex11a, Pex14, Pgd, Pgp, Pgpep1, Phf12, Phf13, Phf5a, Phlda3, Pkig, Pla2g15, Pla2g2d, Plbd2, Plcb1, Pld3, Plpp3, Pltp, Pnpla2, Polh, Ppil1, Ppp1r14b, Ppp1r3b, Ppp2r1a, Prag1, Prickle2, Prkab1, Prkar2a, Prkar2b, Prmt6, Prom1, Prr11, Psen2, Psma5, Psmd3, Ptgir, Ptpn1, Pxmp4, Qsox1, Rab29, Rab2a, Rasef, Rassf5, Rbm3, Reep5, Rem1, Rgl1, Rgs2, Rhbdd1, Rhob, Rn7s2, Rnase6, Rnf138, Rnf157, Rnf169, Rnf181, Rnf26, Rras2, Rrm1, Rrp12, Rtl6, Rusc2, Rusf1, S100a1, Scamp2, Scand1, Scd2, Sdc3, Sec22c, Sema3e, Sema6b, Sephs2, Septin9, Sesn2, Sftpc, Sfxn3, Sh3bgrl2, Sh3glb2, Sh3pxd2b, Siglec1, Sla, Slc16a1, Slc16a6, Slc17a9, Slc1a3, Slc22a17, Slc25a1, Slc25a44, Slc30a4, Slc35b4, Slc35h1, Slc35f6, Slc37a3, Slc39a11, Slc39a2, Slc41a2, Slc48a1, Slc66a3, Slco2b1, Slfn9, Slpi, Smim12, Spns1 (PMID 32873817)
- Sptlc1, Srp9, Stk39, Stra6l, Suclg2, Syde2, Tab3, Tanc1, Tbc1d12, Tbc1d2, Tcaf1, Tcf19, Tecpr1, Tecr, Tef, Tesk1, Tgfbr2, Thbd, Tk2, Tlr2, Tlr5, Tmed2, Slc38a12, Tmem115, Tmem120a, Tmem138, Tmem151a, Tmem168, Tmem176a, Tmem268, Cdc50b, Tmem41a, Tmem42, Tmem64, Tmem80, Tmem86a, Tnfrsf26, Top2a, Tpbgl, Tpx2, Trappc6a, Triap1, Trim27, Trim29, Trim6, Trim62, Trmt6, Spdyaos, Trnau1ap, Tspyl3, Ttyh2, Tuba1b, Tuba4a, Tubb4b, Tubb5, Tusc1, Txndc15, Txnip, Tysnd1, Ube2c, Ucp3, Ufc1, Uhrf1, Ung, Vat1, Vopp1, Vps18, Vstm2a, Vti1a, Wdr6, Wfdc10, Wwtr1, Xbp1, Xdh, Yif1b, Yipf3, Zfp169, Zfp217, Zfp358, Zfp385a, Zfp503, Zfp523, Zfp652, Zfp942, Zfp994, Zkscan7, Zmat4 (PMID 32873817)
- Apcs, Arg1, Arg2, Casp1, Casp4, Ccl11, Ccl2, Ccl22, Ccl4, Ccn2, Ccr2, Cd44, Clu, Csf1, Csf3, Cxcl1, Cxcl12, Cxcl2, Cyba, Egr1, F3, Gadd45a, Hif1a, Hif3a, Ifng, Igf1, Il1a, Il1b, Itgam, Nqo1, Ptgs2, Saa1, Sele, Selp, Spp1, Thbs1, Timp1, Timp4 (PMID 21708214)
- Aim2, Ccr1, Col1a1, Col3a1, Csf3r, Cxcl3, Cxcr2, Gdf15, Gsdmc4, Gsdmd, Gsdme, Il18rap, Mefv, Naip2, Naip5, Naip6, Nlrc4, Nlrp12, Nlrp1b, Nlrp3, Nlrp9b, Orm2, S100a8, S100a9, Tgfb1, Tnfrsf9, Tnfsf14 (PMID 34147136)
- Aplnr, Chrm2, F2, Gal, Ghrh, Gipr, Glra1, Gng11, Gpr50, Gria2, Grik3, Hcrt, Htr2a, Htr5b, Lpar4, Mas1, Mc2r, Nmb, Npffr2, P2rx2, Rxfp1, Tshb (PMID 35659516)
- Acta1, Cd5l, Cldn34c2, Crb2, Dynlt2a1, Jsrp1, Krt13, Krtdap, Mybpc1, Myh1, Myh4, Myh8, Myot, Pvalb, Rps23rg1, Sim2, Tnnc2, Ubd, Ucp1, Ugt2b34 (PMID 31279222)
- Agtr2, B2m, Ccl19, Ccr7, Cd28, Cd4, Cd40, Cd40lg, Cd68, Cd80, Cd86, Cxcl10, Fn1, Icos, Il12a, Il2ra, Pgk1, Ptprc, Stat4, Tfrc (PMID 23638009)
- Bmp6, Ccl12, Cfb, Clec4d, Clec7a, Kynu, Lilrb4a, Mmp12, Msr1, Ncf2, Nfil3, Pigr, Rab39a, Rgs1, Sirpa, Slc11a1, Trem2, Wfdc17, Wfdc21 (PMID 38941663)
- Acly, Dgat1, Fasn, Fbp1, G6pc1, Gck, Gpam, pc, Pck1, Pklr, Scd1 (PMID 29635361)
- Atm, Atr, Chek1, Chek2, Fancd2, Fanci, Parp1, Trp53bp1 (PMID 37483094)
- G6pdx, Gclc, Gclm, Gsr, Gsta3, Gstm1, Gstp2, Sod2 (PMID 18614404)
- Eif4g3, Mprip, Pan2, Pla2g2c, Tmc7, Vapa, Xrra1 (PMID 17295261)
- Mir129, Mir139, Mir146, Mir155, Mir21a, Mir340, Mir691 (PMID 29107863)
- Gpx1, Hsp90b1, Hspa5, Pdia6, Sod1 (PMID 20554909)
- Acacb, Adgre1, Dgat2, Srebf1 (PMID 24149114)
- Cxcr4, Mapk1, Mef2a, Ppargc1a (PMID 28253935)
- Cyp11a1, Hmgcr, Scarb1, Tspo (PMID 22861003)
- Mmp2, Rad52, Rhbdf2, Rnf168 (PMID 37782690)
- Acaca, Cd36, Edem1 (PMID 23573366)
- Adrb2, Serpinb2, Tslp (PMID 28655636)
- Bdnf, Ccl3, Grin2a (PMID 21663545)
- Ccl5, Il13, Il5 (PMID 16979384)
- Cyp17a1, Hsd17b3, Lhcgr (PMID 18449530)
- Icam1, Proc, Vcam1 (PMID 21029357)
- Il12b, Il4, Tnf (PMID 14594659)
- Mt1, Mt2, Saa3 (PMID 15522845)
- Serpine1, Sftpb, Trf (PMID 21494547)
- Sftpa1, Sftpd, Sphk1 (PMID 27376354)
- Ahrr, Cyp1b1 (PMID 29689377)
- Aif1, Grin2b (PMID 29107071)
- Bax, Trp53 (PMID 23962744)
- Bcl6, Mafa (PMID 36549504)
- Camk4, Grin1 (PMID 19653804)
- Casp8, Casp9 (PMID 29337904)
- Cat, Gpx3 (PMID 30641076)
- Chil3, Chil4 (PMID 18214922)
- Chrm1, Epo (PMID 27832168)
- Cxcl15, Lcn2 (PMID 21381634)
- Cxcr3, Il17a (PMID 22160305)
- Fosl1, Mmp9 (PMID 14565943)
- Gsta1, Sod3 (PMID 27128347)
- Hmox1, Ogg1 (PMID 12919962)
- Il22, Mt3 (PMID 27341501)
- Ncf1, Rac1 (PMID 19182107)
- Psap, Tfeb (PMID 29176715)
- Rgs9, Th (PMID 38739786)
- Adra2b (PMID 30812033)
- Akr1c6 (PMID 30698894)
- Ccr5 (PMID 21906792)
- Cdkn2a (PMID 40172909)
- Csf2 (PMID 10550748)
- Cxcl5 (PMID 34757175)
- Cyp1a1 (PMID 11967619)
- Dnmt1 (PMID 22355787)
- Fas (PMID 11936774)
- Gata3 (PMID 23416701)
- Il10 (PMID 12217215)
- Il18 (PMID 27158778)
- Il1rn (PMID 29688525)
- Il24 (PMID 28351761)
- Il33 (PMID 39656800)
- Il6 (PMID 15798890)
- Mir21a (PMID 23451061)
- MT2A (PMID 9325024)
- Muc5ac (PMID 20429853)
- Nfe2l2 (PMID 21873646)
- Nos2 (PMID 12684091)
- Nox4 (PMID 26041432)
- Rorc (PMID 28315386)
- Smurf1 (PMID 38914176)
- Star (PMID 18805477)
- Stat3 (PMID 37839514)
- Tgfa (PMID 22820758)
- Tlr4 (PMID 11991888)
- Tnc (PMID 31474744)
- Txn1 (PMID 16298680)

Particulate Matter results in decreased expression of mRNA:
- Aadat, Aagab, Aars1, Aatk, Abca1, Abca2, Abca3, Abcb10, Abcb4, Abcb7, Abcd3, Acnat1, Acnat2, Acot11, Acot8, Acox3, Acp3, Acsf2, Acsm1, Acsm2, Acss3, Acvr1b, Acy3, Adgb, Adgrv1, Adh4, Adtrp, Afg3l1, Akap9, Akr1c6, Aldh1a1, Alox12, Amacr, Anapc1, Ankmy1, Ankrd1, Ankrd37, Ankrd50, Anks1, Aox1, Aox3, Ap2a2, Ap3s2, Apcs, Apob, Apol7a, Apol7d, Appl1, Aptx, Aqp9, Arcn1, Arel1, Arhgef16, Arl6ip1, Atg7, Atl1, Atp11a, Atp11c, Atp6v1a, Atp8b1, Atp9a, Atrn, Bap1, Bex1, Blm, Bmp7, Bpgm, Bscl2, C1ra, C1s1, C3ar1, C4b, C4bp, C6, C8a, C8b, C9, Cadm4, Cald1, Calm1, Calr, Camkk2, Capn1, Capn11, Capn3, Capn8, Ca2, Carmil1, Cars1, Casp8, Cast, Castor2, Zng1, Ccdc162, Ccdc25, Ccdc69, Ccndbp1, Cd164, Cd276, Cd59b, Cd81, Cdc27, Cdc42, Cdh2, Cdk5rap3, Cdkl5, Ceacam1, Cebpe, Cep57l1, Cers2, Ces2b, Ces2c, Ces2g, Ces2h, Ces3a, Ces3b, Ces4a, Cfb, Cfd, Cfh, Cgn, Chd6, Chfr, Chpf2, Chrm3, Cidec, Clba1, Clcn7, Cldn2, Clstn3, Cmah, Cmas, Cmtm6, Cndp2, Cnot1, Cnot8, Cobl, Col12a1, Col9a2, Colec12, Comt, Copa, Copb2, Copg1, Cped1, Cpne8, Cpq, Crybb3, Csnk2a1, Csrp3 (PMID 36857595)
- Cux1, Cxcl13, Cxcl14, Cyb561, Cyb5b, Cyfip1, Cyp1a2, Cyp2a21-ps, Cyp2c40, Cyp2d35-ps, Cyp2d40, Cyp4a12a, Cyp4a12b, Cyp4v3, Cyp51, Cyp7b1, Cystm1, Dazap2, Dct, Dcun1d4, Ddc, Dennd2d, Derl3, Dgke, Dhcr7, Dhrs1, Dhx32, Dhx58, Dio1, Dlc1, Dmgdh, Dmxl2, Dnajb11, Dnajc22, Dock4, Dock8, Dpagt1, Dpp7, Dus2, Dynlt1a, Dyrk1b, Efr3b, Ehmt1, Eif2ak1, Eif4g3, Enpp3, Enpp5, Entpd5, Epb41l4b, Epg5, Epm2a, Erc2, Ercc3, Ergic1, Eri1, Erlin2, Ermp1, Ero1b, Exoc4, Exoc6, Exosc10, F2r, Faddos, Fahd2a, Fam114a1, Fam124a, Niban2, Fam149b, Gask1a, Mims1, Fam217a, Fam241b, Fam89a, Farp1, Farsb, Fbxl16, Fbxo8, Fcsk, Fdxacb1, Fen1, Fer, Fgfr1, Fitm1, Flad1, Folr2, Fos, Foxq1, Fyco1, Fzd4, Fzd7, Fzd8, Gabarapl2, Gabrb3, Gal3st1, Gale, Gba2, Gca, Gemin5, Ggcx, Ghr, Ginm1, Gja4, Glg1, Glo1, Glul, Golgb1, Gorasp2, Gpatch8, Gpc1, Gpd1, Gpd2, Gpr39, Gramd1c, Grhpr, Gsdmd, Gtpbp8, Gulo, Hao1, Hc, Hdhd3, Hdlbp, Hectd2os, Hectd3, Herc3, Herc4, Hhat, Hhip, Hjurp, Hmbs, Hmgb3, Hmgcs1, Hmgn2-ps1, Hoxb6, Hsd17b12, Hsd17b2, Hsd17b4, Hsd17b7, Hsd3b2, Hsd3b5, Hsp90b1, Hunk, Ibtk, Idi1, Ift122, Ift70b, Igf1os, Igf2r, Igha, Igsf11, Il13ra2 (PMID 36857595)
- Insig2, Ints7, Ipp, Isyna1, Itfg1, Jagn1, Jak2, Jmjd4, Jpt2, Kbtbd12, Kcns3, Kcnt2, Kif9, Kit, Klhdc7a, Klhl22, Lactb2, Lcp1, Ldhal6b, Ldhd, Lect2, Letm1, Lgals1, Lgals3bp, Lhx6, Lifr, Lig3, Lima1, Lin9, Lipe, Lman2, Lmf1, Lonp2, Lrba, Lrrc20, Lrrc59, Lrrc8d, Lrtm1, Ltc4s, Ly6f, Lyrm9, Lyz2, Macc1, Manba, Manbal, Map2k4, Map4, Mapk6, Masp1, Mbl1, Mcph1, Mctp2, Mcu, Med12l, Mgst1, Mindy3, Mir186, Mir6942, Mirg, Mirt2, Mmp27, Mocos, Mogat1, Moxd1, Mpg, Mrnip, Msh3, Msl3l2, Mtor, Mug1, Mup11, Mup15, Mup18, Mup2, Mup20, Mup21, Mup9, Mup-ps11, Mup-ps13, Mup-ps16, Mup-ps19, Mup-ps4, Mup-ps6, Mvd, Mvp, Myc, Myo6, Naa25, Naip3-ps1, Nalf2, Nans, Nars1, Nat8, Nat8f2, Nat8f5, Nbas, Ncald, Nckap1, Ndst1, Ndufb3, Necab2, Nek6, Nelfcd, Nfam1, Nfatc3, Nkiras1, Nlk, Nln, Nme4, Nmnat3, Nploc4, Npr2, Nr3c2, Nrp1, Nsdhl, Nudt12, Nudt16, Nudt7, Nup210, Nup93, Nxpe2, Oas1a, Obox4-ps3, Obp2a, Olfm2, Olig1, Or2v2, Orm1, Orm2, Orm3, P2ry12, P4hb, Pald1, Paqr7, Paqr9, Pard3b, Parp10, Parp3, Paxx, Pcdhb19, Pcgf3, Pdia3, Pdia4, Pdia6, Pdilt, Pdzk1, Pdzrn3, Pecr, Pepd, Perp (PMID 36857595)
- Pex3, Phkb, Phldb2, Pi4k2a, Pibf1, Pigl, Pik3r3, Pik3r4, Pkhd1, Platr22, Plcg1, Plod1, Pls1, Plxnb2, Pm20d1, Pm20d2, Pomk, Pou6f1, Ppbp, Ppip5k1, Ppm1f, Ppm1m, Ppp1r14a, Ppp2r1b, Prex1, Prim2, Prkdc, Prmt9, Proca1, Prok1, Prr16, Psd3, Psmd1, Psmd14, Psmd2, Ptcd2, Pter, Ptgs1, Ptk6, Ptprf, Qrsl1, Qsox1, Rab13, Rad23b, Rad51d, Raet1e, Ralgps1, Ran, Rarres1, Rasgrf2, Rassf4, Rbm19, Rbm26, Rcan2, Reep5, Rexo2, Rfc1, Rgp1, Rhbdd1, Rhbg, Rnf125, Rnf138, Rnf14, Rnf149, Rnf152, Rnf4, Rpgrip1, Rpl29-ps2, Rpn2, Rtn4ip1, Rtp4, S100a10, S100a8, Saa1, Saa2, Sars1, Sars2, Scamp5, Scp2, Sdc2, Sdr42e1, Sdr9c7, Sec11c, Secisbp2, Selenbp2, Selenoi, Sell, Sema5b, Septin10, Serinc2, Serpina3c, Serpina3k, Sfxn5, Sgtb, Sh3bgrl2, Shprh, Sik2, Sil1, Slc13a3, Slc13a4, Slc15a5, Slc16a2, Slc16a3, Slc16a6, Slc22a1, Slc22a23, Slc22a30, Slc22a4, Slc22a7, Slc23a1, Slc24a5, Slc25a17, Slc25a21, Slc25a45, Slc33a1, Slc35b1, Slc35f2, Slc36a1, Slc39a1, Slc39a11, Slc39a4, Slc39a7, Slc39a9, Slc41a1, Slc41a2, Slc44a4, Slc45a4, Slc46a3, Slc4a4, Slc52a2, Slc7a7, Slc9a6, Slf1, Smc1a, Smg5, Smim14, Smo, Smpd3, Smurf1, Snap47, Snhg11, Snrpa, Snx19, Sorbs1, Sort1, Sox5os1, Spg11, Spop, Spp1, Sptlc2 (PMID 36857595)
- Sqle, Srpra, Stat5a, Stat5b, Ston2, Stra6l, Stradb, Stx1b, Stx6, Sult2a7, Sult2a8, Surf4, Syt12, Taldo1, Tango6, Tars2, Tax1bp1, Tbc1d7, Tbcb, Tbcd, Tbcel, Tbk1, Tc2n, Tcaim, Tchh, Tdg, Tenm3, Terc, Them7, Themis, Thnsl2, Thpo, Thrap3, Tifa, Tigar, Tlcd2, Tle3, Tlr12, Tlr5, Tmc5, Tmed10, Tmed9, Tmem168, Tmem177, Tmem18, Tmem184a, Tmem214, Cdc50a, Tmem39a, Tmem62, Tnfaip8l1, Tns4, Top1mt, Tor1aip2, Tpd52, Tpk1, Traf6, Trappc9, Trim14, Trim26, Trim5, Trip4, Trmt6, Tsc22d1, Tspan7, Ttbk1, Ttc13, Tubd1, Tube1, Tut7, Txnrd3, Uap1l1, Uba1, Uba5, Ubap1, Uck1, Uggt1, Ugt2b35, Ugt2b37, Ugt2b38, Ugt3a1, Ugt3a2, Ulk2, Unc13b, Uso1, Usp14, Usp4, Usp46, Usp47, Usp5, Vcp, Vma21, Vmp1, Vps11, Vps39, Vtcn1, Vwa8, Washc2, Wbp1, Wdr6, Wdr7, Wdr73, Wwtr1, Xrn1, Xrn2, Ythdc2, Zbtb5, Zbtb7c, Zc3h6, Zc3hav1, Zcchc24, Zfp11, Zfp143, Zfp2, Zfp39, Zfp872, Zfp993, Zfyve26, Zkscan5, Zmiz1os1, Zmynd11, Znfx1 (PMID 36857595)
- AB124611, Acer3, Acod1, Adam30, Adamtsl4, Adgre5, Aff1, Ahdc1, Ahnak, Akap8l, Akna, Alpk1, Ankrd27, Antxr2, Ap1s2, Aph1b, Aph1c, Apoe, Apol8, Areg, Arglu1, Arhgap22, Arhgef3, Arhgef40, Arid4a, Arid5a, Arl4c, Arl4d, Arl5b, Atad2b, Atf3, Atf4, Atp8b4, Atrnl1, Auh, Bbs10, Bcl2a1b, Bcl2a1d, Bcl2l11, Bcl3, Bcl6, Bcor, Bdp1, Birc3, Brd2, Brf2, Btg1, Btg2, C2cd5, C5ar2, Cabyr, Casp4, Cbr2, Cbx4, Ccdc15, Ccdc163, Ccdc88c, Ccl4, Ccnb2, Ccng2, Ccnl1, Ccnl2, Ccnt1, Ccr2, Ccr5, Ccrl2, Cd244a, Cd69, Cd83, Cd86, Cdc42bpg, Cdc42ep2, Cdc42ep4, Cdk12, Cdkn1a, Cdkn1b, Cds2, Cep68, Cep83, Cflar, Chd3, Chd5, Chka, Chordc1, Ciita, Cish, Cited2, Ckap2l, Cks2, Clcf1, Clec12a, Clec1a, Clec2d, Clec4a1, Clec4a3, Clec4d, Clec4e, Clk1, Cmtm7, Cnn2, Col15a1, Crtc3, Cry1, Csf1r, Csf3r, Csrnp1, Cxcl1, Cxcl10, Cxcl16, Cxcl2, Cxcl3, Cxcl9, Cyb5d1, Cyria, D16Ertd472e, Dand5, Ddias, Dennd4a, Dgkd, Dgkg, Dhx40, Dip2a, Disc1, Dnaja1, Dnajb4, Dnajb9, Dnmt3a, Donson, Dusp16, Dusp2, Eeig2, Efna2, Egr1, Egr2, Egr3, Ehd1, Eid3, Eif1, Eif4e, Ell2, Emb, Emp1, Epsti1, Ereg, Errfi1, Ets2, Etv3, Ext1, F10, Fam111a (PMID 32873817)
- Fam133b, Fam193b, Fam43a, Fam53c, Fancc, Fastkd5, Fbf1, Fbxl3, Fbxo30, Fgf11, Fgl2, Filip1l, Firre, Fkbp4, Flna, Flrt3, Fnbp4, Fosb, Foxn2, Fpr1, Fpr2, Fyb1, Gabpb1, Gadd45b, Gal, Garin4, Gas7, Gch1, Gdf15, Gem, Gfod1, Gls, Gpr132, Gpr141, Gpr65, Gpr84, Grk3, Gtf2b, Gtpbp3, H2-K2, H2-Q5, H2-Q6, H2-Q7, H4c16, Haus6, Hcar2, Hectd4, Herc1, Herc2, Herpud1, Hexim1, Hilpda, Hivep2, Hk2, Hmgb2, Hmgcr, Hnmt, Hnrnpc, Hnrnph1, Hspa5, Hspa8, Htra3, Icam1, Icosl, Id3, Ier2, Ier3, Ifih1, Ifitm3, Ifrd1, Igkv6-15, Igsf6, Igsf9, Il10ra, Il1a, Il1rn, Il20rb, Il21r, Il23a, Inhba, Ino80d, Insig1, Ints6, Ints6l, Ints8, Irak2, Irf1, Irf7, Irgq, Isg15, Itga4, Itga5, Itgam, Itgb7, Itpkb, Itsn1, Jarid2, Josd2, Jun, Junb, Katna1, Kcnj2, Kctd12, Kctd21, Kdm6b, Kdm7a, Khdc4, Khnyn, Klf6, Klhl40, Kmt2a, Kmt2c, Kmt2d, Ksr1, L1cam, Lbr, Lcp2, Leng8, Lgalsl, Lif, Lncpint, Lrif1, Lrp5, Lrrc63, Lrrk1, Lsmem1, Luc7l, Luc7l3, Ly86, Madd, Maf, Maff, Mafg, Malt1, Man1a, Map2k3, Map3k14, Map3k8, Map4k2, Mapk8ip3, Mapkbp1, Marcks, Marcksl1, Marf1, Mat2a, Mbd1, Mcl1, Mctp1, Mdm2, Mdn1 (PMID 32873817)
- Meak7, Med13, Mef2c, Mfsd6l, Mir22hg, Mrpl38, Ms4a6c, Msantd1, Msr1, Mt1, Mt2, Mtmr12, Mtus1, Mxd1, Mycbp2, N4bp2l2, Nadk, Naip1, Nbeal1, Nck1, Ndufc1, Neat1, Neurl3, Nfat5, Nfatc2, Nfkb1, Nfkb2, Nfkbia, Nfkbib, Nfkbid, Nfkbie, Nfkbiz, Ninj1, Nktr, Nlrp1b, Nlrp3, Nod2, Nop2, Nop58, Nr4a1, Nsmf, Ntmt1, Nufip2, Nupr1, Oasl1, Olr1, Orai2, Osbpl3, Osgin2, P2ry10, P2ry10b, Parp1, Paxbp1, Pcf11, Pde1b, Pde4b, Pdgfb, Pdlim5, Peak1, Peli1, Penk, Pf4, Phlda1, Phldb1, Phlpp1, Pid1, Piga, Pik3cd, Pim1, Pla2g7, Plau, Plbd1, Pld4, Plek, Plekho1, Plekho2, Plk2, Plk3, Plxnd1, Pmaip1, Pmepa1, Pnisr, Pnrc1, Polg, Polk, Pot1b, Ppp1r10, Ppp1r15a, Prdm2, Prkab2, Prkrip1, Proz, Ptafr, Ptgs2, Ptpre, Ptpro, Pvr, Rab11fip1, Rab20, Rab3a, Rabgef1, Ralgapa1, Rasa2, Rbm12b2, Rbm38, Rbpj, Rbpj-ps3, Rdm1, Rel, Relb, Resf1, Rfx2, Rgl2, Rgs1, Rgs10, Rnase2a, Rnf19b, Rnf213, Rrad, Rsrc2, Rsrp1, S100a4, S100a6, S1pr1, Samd9l, Samsn1, Sap18, Sbk1, Sde2, Sec14l2, Sema4d, Septin11, Serpine1, Sertad1, Sertad2, Sgk3, Sgms1, Sh2b2, Sh2d4b, Skil, Slamf7, Slc11a1, Slc11a2, Slc20a1, Slc25a25, Slc25a37, Slc35b2, Slc39a12, Slc49a3, Slc7a11 (PMID 32873817)
- Slc9a9, Slfn2, Slfn5, Smcr8, Smg1, Snx29, Socs3, Socs4, Sod2, Sowahc, Spag9, Spata13, Srek1, Srgn, Srsf5, Srsf7, Srxn1, St8sia4, Stard4, Stard8, Stard9, Stip1, Stx11, Supv3l1, Svbp, Swt1, Syne1, Syne3, Taf4b, Taf7, Tamalin, Tank, Tasl, Tbc1d2b, Tbc1d4, Tcf4, Tcim, Tdp2, Tec, Tent5c, Tet2, Tet3, Tfrc, Tgfb2, Tgif1, Thap2, Thap6, Thbs1, Tigd3, Tlr2, Tlr9, Tmem229a, Tmem88, Tnfaip2, Tnfaip3, Tnfrsf1b, Tnfsf9, Tnip1, Tns3, Top1, Tppp, Tppp3, Tra2a, Trabd, Traf1, Traf3, Trem3, Treml4, Trex1, Trim59, Trim65, Trps1, Trrap, Tspan32, Ttc39c, Tubb6, Txnrd1, Ubc, Ube2s, Ubr4, Ubr5, Uck2, Ugcg, Utrn, Vcam1, Vps13b, Vps13c, Vps13d, Vps37b, Vwce, Wsb1, Ythdc1, Zbtb2, Zbtb40, Zc3h12a, Zc3h12d, Zc3hav1l, Zfand2a, Zfc3h1, Zbtb35, Zfp36, Zfp397, Zfp407, Zfp422, Zfp516, Zfp617, Zfp626, Zfp638, Zfp719, Zfp770, Zfp800, Zfp874a, Zfyve9, Zmym2, Zrsr2, Zswim4, Zswim6, Zup1 (PMID 32873817)
- Bnc1, Ccdc63, Cd14, Cd300ld4, Fis1, Hspa1a, Hspa1b, Ift70a2, Lep, Lhx1, Mpo, Mrgpra2a, Nol4, Pcdha9, Pet117, Prdx4, Pwwp4b, Serpina3a, Spag11b, Spata31f1c, Spata31f1d, Tat, Vmn2r46 (PMID 31279222)
- Agtr2, Ccl19, Ccl3, Ccl5, Cd19, Cd38, Cd3e, Cd40lg, Cd8a, Csf2, Cxcl11, Cxcr3, Ece1, Il10, Il12a, Il13, Il4, Il5, Selp, Smad7, Socs1 (PMID 23638009)
- Acsl6, Dnajb3, H3f3b, Pabpc2, Stk35, Tcf25, Thop1 (PMID 17295261)
- Bax, Bcl2, Casp3, Cat, Gpx3, Hmox1, Nfe2l2 (PMID 26735168)
- Brca1, Dclre1c, Lig4, Mre11a, Rmi2 (PMID 37782690)
- Cd4, Esr1, Foxp3, Ifna1, Sos1 (PMID 27832168)
- Col6a4, Lama3, Pla2g4b, Pla2g4c, Prkcg (PMID 35659516)
- Cyp11a1, Gnrh1, Hsd17b1, Shbg, Star (PMID 29165613)
- Bloc1s1, Hgsnat, Pmp22, Scara3 (PMID 20554909)
- Cyp17a1, Hsd3b1, Lhcgr, Nsd1 (PMID 38649348)
- Ifng, Il1b, Il6, Nos2 (PMID 12217215)
- Pparg, Ppargc1a, Prdm16, Ucp1 (PMID 21873646)
- Bdnf, Creb1, Ntrk2 (PMID 29688525)
- Ccl2, Cxcr4, Kdr (PMID 25144474)
- Cidea, Dio2, Elovl3 (PMID 23126276)
- Clca1, Lcn2, Slc26a4 (PMID 28655636)
- Dnmt1, Dnmt3b, Myd88 (PMID 29540228)
- Muc1, Muc16, Muc4 (PMID 35247514)
- Ppara, Sirt1, Sqstm1 (PMID 29176715)
- Avp, Drd1 (PMID 38739786)
- Cyp1b1, Esr2 (PMID 26942683)
- Gclm, Sod3 (PMID 30641076)
- Il12b, Tnf (PMID 11936774)
- Mirlet7d, Mirlet7g (PMID 30172002)
- Ahr (PMID 11967619)
- Alpl (PMID 38914176)
- Arg1 (PMID 33463134)
- Cdh1 (PMID 37839514)
- Fabp1 (PMID 24149114)
- Grin2a (PMID 26291742)
- Gstm1 (PMID 18307122)
- Lhb (PMID 10509231)
- Nlrp12 (PMID 27158778)
- Ocln (PMID 35176574)
- Tbx21 (PMID 23416701)
- Tjp1 (PMID 21658250)
- Tnfsf10 (PMID 23962744)

Particulate Matter results in increased expression of protein:
- Bax, Casp3, Cyba, Ncf1, Ncf2, Nos2, Nox4 (PMID 29540651)
- Atf3, Atf4, Ddit3, Hsp90b1, Hspa5, Ppp1r15a (PMID 20554909)
- Acly, Fbp1, G6pc1, Scd1 (PMID 29635361)
- Agt, Agtr1a, Glb1, Naglu (PMID 33605513)
- Apob, Cd36, Il18, Pycard (PMID 29571893)
- Ccl2, Ccl3, Cxcl1, Il1b (PMID 12684091)
- Cxcl5, Il17a, Il17f, Il23a (PMID 24060272)
- Hmgb1, Smad2, Tgfb1, Tlr2 (PMID 29540228)
- Hmox1, Ifng, Il10, Il13 (PMID 17620185)
- Acta2, Cd68, Pecam1 (PMID 19683567)
- Aif1, Il1a, Il3 (PMID 27865893)
- Alb, F3, Fgb (PMID 22262770)
- Casp8, Cyp1b1, Nfkb1 (PMID 21371539)
- Edn1, Mpo, Selp (PMID 23451061)
- Gclc, Nfe2l2, Nqo1 (PMID 30641076)
- Il22, Il31, Il33 (PMID 29724254)
- Nfkb2, Nlrp3, Rela (PMID 27158778)
- Ace, Ace2 (PMID 29559844)
- Akr1c6, Fn1 (PMID 30698894)
- Bace1, Hspa1a (PMID 30055298)
- Bcl6, Mafa (PMID 36549504)
- Ccl17, Il5 (PMID 19074765)
- Ccl5, Il4 (PMID 16979384)
- Cdh2, Vim (PMID 34735003)
- Ckm, Serpina1c (PMID 25144474)
- Csf2, CXCL8 (PMID 30969813)
- Dnm1l, Twist1 (PMID 37126650)
- Dnmt3a, Dnmt3b (PMID 30481581)
- Egr1, Muc5ac (PMID 29787794)
- F7, F8 (PMID 21029357)
- Gsdme, Nppa (PMID 34147136)
- Lgals3, Prdx3 (PMID 31279222)
- Pparg, Stat3 (PMID 35670047)
- Serpine1, Trf (PMID 21494547)
- Adra2b (PMID 30812033)
- Apcs (PMID 24278546)
- Bcl2 (PMID 36243239)
- Becn1 (PMID 27208422)
- Casp1 (PMID 32996690)
- Casp9 (PMID 37839514)
- Ccl20 (PMID 21906792)
- Crp (PMID 24045146)
- Csf3 (PMID 22634322)
- Cxcl15 (PMID 31884678)
- Cxcl2 (PMID 28867211)
- Cyp1a1 (PMID 11967619)
- Dnmt1 (PMID 22355787)
- H2ax (PMID 37782690)
- Il2 (PMID 24376072)
- Il24 (PMID 39029221)
- Il6 (PMID 15004186)
- Keap1 (PMID 36786954)
- Lamp2 (PMID 34426376)
- Lin28b (PMID 30172002)
- Ly75 (PMID 23576315)
- Ptgs2 (PMID 18187276)
- Rarres2 (PMID 26773141)
- Sod3 (PMID 27128347)
- Tnf (PMID 17957548)
- Trp53 (PMID 16946128)
- Vcam1 (PMID 30447258)
- Vegfa (PMID 26041432)

Particulate Matter affects the expression of mRNA:
- Abca9, Ago3, Aif1, Alb, Arc, Arrb1, Arrdc3, Bag3, Basp1, Blnk, C1qa, C1qb, C1qc, C3ar1, Calcrl, Ccl9, Cd163, Cd180, Cd200, Cd93, Cfh, Cmklr1, Cxcl13, Dnajb1, Eif2s3x, Elovl6, Espl1, Etf1, F13a1, Fabp5, Fbp1, Fbxl18, Fcrl2, Fkbp5, Gas6, Gpd1, Grhl1, Gtf2h5, H1f3, H3c2, H3c7, Haus3, Hba-a2, Homer1, Hs3st3b1, Hsp90aa1, Hspa1a, Hspa1b, Hspa2, Hspa4l, Hsph1, Igfbp4, Ighm, Kat6b, Klf2, Klf9, Klhl6, Krt80, Lbh, Lepr, Lrg1, Lyve1, Mafb, Mgl2, Mlph, Mmp9, Mrpl20, Per2, Pgam1, Plekhg2, Ppcs, Prep, Psd3, Racgap1, Raph1, Rasgef1b, Rassf2, Rnf144b, Runx3, Scgb1a1, Scly, Sdc4, Sema4b, Slc5a3, Stab1, Tmem176b, Tsc22d3, Tspoap1, Vdr, Zbtb10, Zbtb32, Zfp36l1 (PMID 32873817)
- Ccl4, Cd14, Clec4d, Ctsd, Gpr137b, Il1rn, Msr1, Wfdc17 (PMID 38941663)
- Dio2, Elovl3, Hoxc9, Igfbp3, Ucp1 (PMID 21745393)
- Mup22, Nkx6-2, Nxph1, Prok2, Rps27rt (PMID 31279222)
- Ckmt2 (PMID 17295261)
- Il17a (PMID 20562226)
- Il4 (PMID 12217215)

Particulate Matter results in decreased expression of protein:
- Ccl11, Ccl5, Gstm1, Il10, Il1b, Il5 (PMID 18307122)
- Apoa4, Ppara, Pparg, Sqstm1 (PMID 29176715)
- Klf2, Sirt1, Tfpi, Thbd (PMID 22262770)
- Prdx4, Sod1, Sod2, Sod3 (PMID 31279222)
- Adipoq, Lep, Ucp1 (PMID 21873646)
- Cat, Hmox1, Nfe2l2 (PMID 36786954)
- Il12b, Il18, Tnf (PMID 11936774)
- Muc16, Muc4, Tjp1 (PMID 39393465)
- Bcl2, Pcna (PMID 29337904)
- Cdx2, Pou5f1 (PMID 20525899)
- Cyp17a1, Hsd3b1 (PMID 38649348)
- Gria1, Mbp (PMID 28212893)
- Mfn1, Mfn2 (PMID 37126650)
- Runx2, Smad4 (PMID 38914176)
- Sftpb, Sftpc (PMID 27208422)
- Ace2 (PMID 33605513)
- Afp (PMID 25144474)
- Apoa1 (PMID 29571893)
- Atp2a2 (PMID 34147136)
- Cdh1 (PMID 34735003)
- Cyp1b1 (PMID 23451061)
- Drd1 (PMID 38739786)
- Flg (PMID 31884678)
- Fshb (PMID 29165613)
- Ifng (PMID 15004186)
- Il9 (PMID 27865893)
- Mmp9 (PMID 30698894)
- Nfkbia (PMID 27128347)
- Nos3 (PMID 19683567)
- Omp (PMID 27187980)
- Sirt3 (PMID 37994397)
- Syn1 (PMID 39180775)
- Tgfb1 (PMID 30969813)

Particulate Matter analog results in increased expression of mRNA:
- Acod1, Adh7, Aqp9, Avil, C3, Ca6, Ccdc85b, Ccl4, Ccl5, Clec4d, Cth, Cxcl2, Ddit3, Fas, Gbp7, Gch1, Gpr84, H2-Q10, Lcn2, Mmp9, Plk2, Ptgs2, Saa3, Slc1a4, Slc40a1, Soat2, Trib3 (PMID 36008994)
- Gclm, Gsta1, Hmox1, Nqo1, Sod3, Ugt1a6a (PMID 15322212)

Particulate Matter results in decreased methylation of gene:
- Ago3, Bloodlinc, Bmp8b, Btbd1, Caskin2, Ccdc177, Ckmt1, Col13a1, Ercc3, Grik5, Gstt2, Nacad, Prune2, Rab34, Rara, Rin1, Sbk1, Serpini1, Snx9 (PMID 28495853)

Particulate Matter results in increased secretion of protein:
- Ccl2, Ccl5, Csf2, Csf3, Il1a, Il6 (PMID 23962744)
- Cxcl1, Il10, Il1b (PMID 23638009)
- Egf, Nos2 (PMID 27377055)
- Fshb, Lhb (PMID 38649348)
- Il13, Il4 (PMID 36549504)
- Ccl3 (PMID 28555929)
- Ifng (PMID 28253935)
- Il17a (PMID 31086988)
- Tnf (PMID 15613243)

Particulate Matter results in increased phosphorylation of protein:
- Ikbkb, Irs1, Mapk9 (PMID 31095431)
- Mapk1, Mapk3, Mapk8 (PMID 14565943)
- Akt1, Foxo3 (PMID 36243239)
- Eif2ak3, Ern1 (PMID 20554909)
- Rela, Stat3 (PMID 29329563)
- Akt1 (PMID 16298680)
- Atm (PMID 37483094)
- Chek1 (PMID 37782690)
- Egfr (PMID 27158778)
- Nfkbia (PMID 35285579)
- Rorc (PMID 28315386)

Particulate Matter analog results in decreased expression of mRNA:
- Adm, Cbr2, Cytip, Egln3, Gpr15lg, Hpgd, Ifi27l2a, Ighm, Il10ra, Jam2, Lrp2bp, Ms4a4a, Scel, Selenbp1, Slc39a10, Slc9a9, Stc1 (PMID 36008994)

Particulate Matter results in increased methylation of gene:
- Cntd1, Glp1r, Htr6, Ikbkb, Irs2, Krt13, Krtap24-1, Macroh2a2, Mfap4, Mgst2, Naa10, Pcdhb22, Pcsk4, Sik1, Slc10a6, Socs5, Ugdh (PMID 28495853)

Particulate Matter results in increased expression of:
- Ifng, Il10, Il2, Il4 (PMID 21457770)
- Il13, Il17a, Il17f, Il5 (PMID 20061214)
- Il1a, Tnf (PMID 21724521)
- Il6 (PMID 15279835)

Particulate Matter results in decreased expression of:
- Fbp2, G6pc1, Slc2a2, Slc2a4 (PMID 24149114)
- Gria1 (PMID 21724521)
- Il10 (PMID 20061214)
- Mir494 (PMID 34735003)
- Sod2 (PMID 21381634)
- Ucp1 (PMID 28917655)

Particulate Matter results in increased expression of protein modified form:
- Casp3, Casp8, Casp9 (PMID 29337904)
- Smad2, Smad3, Stat3 (PMID 29540228)
- Rela (PMID 35285579)
